Fez1 (MGI:MGI:2670976)
GO-CAM causal activity model. Organism: Mus musculus.

Annotated activities:
- Fez1 has gamma-tubulin binding [PMID 15649943]
- Fez1 has protein binding; input Magel2 [PMID 15649943]
- Fez1 has protein binding; input Ndn [PMID 15649943]
Other statements:
- Fez1 (located in centrosome) [PMID 15649943]
- Fez1 (located in cytoplasm) [PMID 15649943]